Target: CHAC2
Organism: Homo sapiens
Identifier: Q8WUX2
Protein name: Glutathione-specific gamma-glutamylcyclotransferase 2

Regulation collected from pathway and interaction resources:
FOXP3 (Forkhead box protein P3) regulates transcription of CHAC2 [HTRIdb; PMID 20554955]

Intercellular roles and location: intracellular